LPS core biosynthesis in Rhizobium meliloti (strain 1021) (Ensifer meliloti) (Sinorhizobium meliloti)

Class: Bacterial outer membrane biogenesis

Member: Lipopolysaccharide core biosynthesis mannosyltransferase LpsB, gene lpsB (R01572), UniProt Q9R9N2, EC 2.4.-.-
  Function: Acts at transfer of mannose group to a 3-deoxy-D-mono octulonic acid (KDO) via an alpha-1,5 linkage.
Member: Lipopolysaccharide core biosynthesis glycosyltransferase LpsC, gene lpsC (R01569), UniProt Q9R9M9, EC 2.4.-.-
Member: Lipopolysaccharide core biosynthesis glycosyltransferase LpsD, gene lpsD (R01570), UniProt Q9R9N0, EC 2.4.-.-
Member: Lipopolysaccharide core biosynthesis glycosyltransferase LpsE, gene lpsE (R01571), UniProt Q9R9N1, EC 2.4.-.-
